MNXR157777: reaction in the MetaNetX namespace

Reaction: Alpha-maltose 1-phosphate = 2 1,4-alpha-D-glucan + phosphate
Not balanced or not checked.

The same reaction in each source database:
- BiGG GLGE: 2 1,4-alpha-D-glucan + Phosphate = Alpha-maltose 1-phosphate
